RIMS1: pathway-derived functional interactions
Reactome functional interaction network. Organism: Homo sapiens.

- RIMS1 acts on [activation, same complex, shared input] SNAP25.
- RIMS1 acts on and is acted on by [activation, catalysis, same complex, shared input] VAMP2.
- RIMS1 acts on and is inhibited (-) by [activation, inhibition, same complex, shared input] STX1A, STXBP1.
- RIMS1 is acted on by [activation, same complex, shared input] UNC13B.
- RIMS1 is acted on by [activation] APBA1, CASK, LIN7A, LIN7B, LIN7C.
- RIMS1 is acted on by [catalysis, same complex, shared input] DNAJC5, GAD1, GAD2, HSPA8, RAB3A, SLC17A7, SLC18A2, SLC18A3, SLC32A1, SYT1.
- RIMS1 is functionally linked, without direction, to [same complex, shared input] CPLX1, RAB3GAP2, SYT2, UNC13D, VAMP1.
- RIMS1 is functionally linked, without direction, to [same complex] PPFIA1, PPFIA2, PPFIA3, PPFIA4, TSPOAP1.